NCS1 (neuronal calcium sensor 1)
Signalling relations curated in SPIKE. Organism: Homo sapiens.

Upstream: MYC activates (+) NCS1 by transcription regulation. MYC putative target genes [Zeller 2006, PMID 17093053]
Interacts with: PI4KB (IP) [PMID 16189514]; DTX2 (IP) [PMID 16189514, 16713569]; GRK2 (IP) [PMID 16189514]; DRD5 (IP) [PMID 16189514]